MNXR114083: tobramycin:carbamoyl-phosphate ligase (AMP,phosphate-forming)

Reaction: diphosphate (MNXM11) + H(+) (MNXM1) + nebramycin 5' (MNXM64297) + AMP (MNXM728294) + phosphate (MNXM9) = carbamoyl phosphate (MNXM138) + ATP (MNXM3) + tobramycin (MNXM95926) + H2O (WATER)
Mass and charge balanced.
Compounds:
- diphosphate (MNXM11; chebi:33019), HO7P2, charge -3, SMILES [H]OP(=O)([O-])OP(=O)([O-])[O-]
- H(+) (MNXM1; mnx:PROTON), H, charge 1, SMILES [H+]
- nebramycin 5' (MNXM64297; chebi:73679), C19H43N6O10, charge 5, SMILES NC(=O)OC[C@H]1O[C@H](O[C@@H]2[C@@H](O)[C@H](O[C@H]3O[C@H](C[NH3+])[C@@H](O)C[C@H]3[NH3+])[C@@H]([NH3+])C[C@H]2[NH3+])[C@H](O)[C@@H]([NH3+])[C@@H]1O
- AMP (MNXM728294; chebi:456215), C10H12N5O7P, charge -2, SMILES NC1=NC=NC2=C1N=CN2[C@@H]1O[C@H](COP(=O)([O-])[O-])[C@@H](O)[C@H]1O
- phosphate (MNXM9; chebi:43474), HO4P, charge -2, SMILES [H]OP(=O)([O-])[O-]
- carbamoyl phosphate (MNXM138; chebi:58228), CH2NO5P, charge -2, SMILES [H]N([H])C(=O)OP(=O)([O-])[O-]
- ATP (MNXM3; chebi:30616), C10H12N5O13P3, charge -4, SMILES NC1=NC=NC2=C1N=CN2[C@@H]1O[C@H](COP(=O)([O-])OP(=O)([O-])OP(=O)([O-])[O-])[C@@H](O)[C@H]1O
- tobramycin (MNXM95926; chebi:73678), C18H42N5O9, charge 5, SMILES [NH3+]C[C@H]1O[C@H](O[C@H]2[C@H](O)[C@@H](O[C@H]3O[C@H](CO)[C@@H](O)[C@H]([NH3+])[C@H]3O)[C@H]([NH3+])C[C@@H]2[NH3+])[C@H]([NH3+])C[C@@H]1O
- H2O (WATER; mnx:WATER), H2O, charge 0, SMILES [H]O[H]
EC numbers: 6.1.2.2 (nebramycin 5' synthase)

The same reaction in each source database:
- KEGG R10767 (tobramycin:carbamoyl-phosphate ligase (AMP,phosphate-forming)): Tobramycin + Carbamoyl phosphate + ATP + H2O <=> Nebramycin 5' + AMP + Diphosphate + Orthophosphate
- MetaCyc RXN-15284: carbamoyl phosphate + tobramycin + ATP + H2O => nebramycin 5' + AMP + diphosphate + phosphate + H+
- Rhea 42096: tobramycin + carbamoyl phosphate + ATP + H2O = nebramycin 5' + AMP + phosphate + diphosphate + H(+)
- ModelSEED rxn45032: H2O + ATP + Carbamoylphosphate + Tobramycin = Phosphate + PPi + AMP + 2 H+ + Nebramycin factor 5'
